Chrd mouse
GO-CAM causal activity model. Organism: Mus musculus.

Activities in causal order:
1. activity of Chrd [PMID 17634368]
   occurs in: hippocampal neuron [PMID 17634368]
   part of: presynaptic modulation of chemical synaptic transmission (part of short-term synaptic potentiation (part of regulation of neuronal synaptic plasticity); part of long-term synaptic potentiation (part of regulation of neuronal synaptic plasticity); part of visual learning; part of exploration behavior) [PMID 17634368]; visual learning [PMID 17634368]; exploration behavior [PMID 17634368]; BMP signaling pathway (part of presynaptic modulation of chemical synaptic transmission (part of short-term synaptic potentiation (part of regulation of neuronal synaptic plasticity); part of long-term synaptic potentiation (part of regulation of neuronal synaptic plasticity); part of visual learning; part of exploration behavior)) [PMID 17634368]; synapse organization [PMID 17634368]

2. activity of Chrdl1 [PMID 30344043]
   occurs in: extracellular region [PMID 30344043]
   part of: synapse maturation (occurs in neuron) [PMID 30344043]; BMP signaling pathway [PMID 30344043]; regulation of synaptic plasticity [PMID 30344043]; AMPA glutamate receptor clustering [PMID 30344043]; excitatory chemical synaptic transmission [PMID 30344043]

3. activity of Chrd [PMID 17685487]
   part of: neural crest formation (part of embryonic heart tube development) [PMID 17685487]; descending aorta development [PMID 17685487]; venous blood vessel morphogenesis [PMID 17685487]; artery morphogenesis [PMID 17685487]; BMP signaling pathway (part of embryonic heart tube development; part of descending aorta development; part of venous blood vessel morphogenesis; part of artery morphogenesis) [PMID 17685487]

4. activity of Bmper [PMID 20807528]
   occurs in: vertebral body [PMID 20807528]
   part of: regulation of protein localization (input Chrd) [PMID 20807528]; SMAD protein signal transduction (part of BMP signaling pathway; input Smad1; input Smad5; input Smad9) [PMID 20807528]
   is causally upstream of or within step 5 (Chrd activity) [PMID 20807528]

5. activity of Chrd [PMID 20807528]
   occurs in: vertebral body [PMID 20807528]

6. heparan sulfate proteoglycan binding, enabled by Chrd [PMID 15381701]
   occurs in: cell surface [PMID 15381701]
   part of: negative regulation of BMP signaling pathway [PMID 15381701]; maintenance of protein location (input Chrd) [PMID 15381701]; protein import (input Chrd) [PMID 15381701]

7. activity of Chrd [PMID 11969257]
   part of: epithelial cell fate commitment [PMID 11969257]; mesenchymal cell fate commitment [PMID 11969257]; neuron fate commitment [PMID 11969257]

8. activity of Chrdl1 [PMID 11401399]
   occurs in: mesenchyme [PMID 11401399]
   part of: negative regulation of BMP signaling pathway [PMID 11401399]

9. activity of Chrd [PMID 12810603]
   occurs in: extracellular region [PMID 12810603]
   part of: gene expression (part of chordate pharynx development; input Tbx1) [PMID 12810603]

10. activity of Nog [PMID 17634368]
   occurs in: hippocampal neuron [PMID 17634368]
   part of: BMP signaling pathway (part of presynaptic modulation of chemical synaptic transmission (part of short-term synaptic potentiation (part of regulation of neuronal synaptic plasticity); part of long-term synaptic potentiation (part of regulation of neuronal synaptic plasticity); part of visual learning; part of exploration behavior)) [PMID 17634368]

11. activity of Chrd [PMID 11784076]
   part of: specification of segmental identity, mandibular segment [PMID 11784076]

12. activity of Chrd [PMID 10767089]
   occurs in: brain [PMID 10767089]

13. activity of Chrd [PMID 19247433]
   part of: cranial skeletal system development [PMID 19247433]

14. activity of Tbx1 [PMID 19247433]
   part of: cranial skeletal system development [PMID 19247433]

15. activity of Chrdl1 [PMID 11118896, PMID 11401399]
   part of: embryonic axis specification [PMID 11118896, PMID 11401399]

16. activity of Nog [PMID 11784076]
   part of: specification of segmental identity, mandibular segment [PMID 11784076]

17. activity of Bmp4 [PMID 11784076]
   part of: gene expression (part of specification of segmental identity, mandibular segment; input Chrd; input Nog; input Fgf8) [PMID 11784076]

18. activity of Chrdl1 [PMID 11118896]
   occurs in: neural plate [PMID 11118896]

19. activity of Chrd [PMID 11118896]
   part of: embryonic axis specification [PMID 11118896]

20. activity of Chrd [PMID 11118896]
   occurs in: mesendoderm [PMID 11118896]

21. activity of Chrd [PMID 20807528]
   occurs in: intervertebral disc [PMID 20807528]

22. activity of Chrd [PMID 12810603]
   part of: in utero embryonic development [PMID 12810603]

23. activity of Bmpr2 [PMID 17634368]
   occurs in: axon [PMID 17634368]
   cultured hippocampal pyramidal neurons isolated from 1-week-old mice

24. activity of Bmpr2 [PMID 17634368]
   occurs in: dendrite [PMID 17634368]
   cultured hippocampal pyramidal neurons isolated from 1-week-old mice

25. activity of Bmpr2 [PMID 17634368]
   occurs in: cell body [PMID 17634368]
   cultured hippocampal pyramidal neurons isolated from 1-week-old mice

26. activity of Syn1 [PMID 17634368]
   occurs in: axon [PMID 17634368]
   cultured hippocampal pyramidal neurons isolated from 1-week-old mice

27. activity of Syn1 [PMID 17634368]
   occurs in: cell body [PMID 17634368]
   cultured hippocampal pyramidal neurons isolated from 1-week-old mice

28. activity of Syn1 [PMID 17634368]
   occurs in: dendrite [PMID 17634368]
   cultured hippocampal pyramidal neurons isolated from 1-week-old mice

29. activity of Map2 [PMID 17634368]
   occurs in: cell body [PMID 17634368]

30. activity of Map2 [PMID 17634368]
   occurs in: dendrite [PMID 17634368]

31. protein binding, enabled by Twsg1 [PMID 15381701]
   is causally upstream of or within step 32 (Twsg1 heparin binding) [PMID 15381701]

32. heparin binding, enabled by Twsg1 [PMID 15381701]

33. activity of Nog [PMID 10688202]
   part of: forebrain development [PMID 10688202]

34. activity of Chrd [PMID 10688202]
   part of: forebrain development [PMID 10688202]

35. activity of Chrd [PMID 12397106]
   part of: BMP signaling pathway (part of cranial skeletal system development (part of forebrain development); part of smoothened signaling pathway (part of forebrain development); part of fibroblast growth factor receptor signaling pathway (part of forebrain development); part of cell population proliferation (part of forebrain development)) [PMID 12397106]

36. activity of Nog [PMID 12397106]
   part of: BMP signaling pathway (part of cranial skeletal system development (part of forebrain development); part of smoothened signaling pathway (part of forebrain development); part of fibroblast growth factor receptor signaling pathway (part of forebrain development); part of cell population proliferation (part of forebrain development)) [PMID 12397106]

37. activity of Bmp2 [PMID 12397106]
   part of: gene expression (input Shh; input Fgf8) [PMID 12397106]

38. BMP binding, enabled by Chrd [PMID 11401399]

39. activity of Nog [PMID 11969257]
   mouse embryonic stem (ES) cells

40. transforming growth factor beta binding, enabled by Chrdl1 [PMID 11401399]

41. BMP binding, enabled by Chrdl1 [PMID 11401399]

42. heparin binding, enabled by Chrd [PMID 15381701]

43. protein binding, enabled by Chrd [PMID 15381701]

44. protein binding, enabled by Bmp4 [PMID 15381701]

Gene products: Bmp2, Bmp4, Bmper, Bmpr2, Chrd, Chrdl1, Fgf8, Map2, Nog, Shh, Smad1, Smad5, Smad9, Syn1, Tbx1, Twsg1